Organism: Homo sapiens

Ligands in cell-cell communication lists:
- CD40LG (CD40 ligand): listed by CellTalkDB, LIANA consensus, LRdb, OmniPath ligrecextra, Ramilowski 2015, iTALK; putative; inhibition; checkpoint; PMID 16429118

Receptor: TRAF3
Protein name: TNF receptor-associated factor 3